Candidate Homo sapiens genes, from OCR of the figure and alias matching: ESM1, CCR8, YTHDF2, LINC01127, ALKBH3, LDHA, YBX1, RUBCNL, METTL3, TTK, BUB1B, YY1, CXCL1, CXCL5

Caption: Histone lactylation production and its induction of tumor development, invasion, immunosuppression, and drug resistance are shown. Red text represents inhibitors in the pathway
Paper: Histone Lactylation in Diseases: Regulation by Traditional Chinese Medicine and Therapeutic Implications. Yuyue Qiu, et al. Drug Des Devel Ther. 2025;19(NA). PMC12317698, F3
Pathway figure: Histone lactylation production and its induction of tumor development, invasion, immunosuppression, and drug resistance are shown
